# 4-Amino-anhydrotetracycline
KEGG compound C06654
Also called: 4-Amino-ATC; 4-Dedimethyl-6-dehydro-anhydrotetracycline; 4-Amino-4-de(dimethylamino)anhydrotetracycline

Properties
Formula: C20H18N2O7
Exact mass: 398.1114
Mol weight: 398.37

Reactions
4-Amino-anhydrotetracycline + 2 S-Adenosyl-L-methionine <=> Anhydrotetracycline + 2 S-Adenosyl-L-homocysteine (R09191, EC 2.1.1.335)
4-Keto-anhydrotetracycline <=> 4-Amino-anhydrotetracycline (R09197)
S-Adenosyl-L-methionine + 4-Amino-anhydrotetracycline <=> S-Adenosyl-L-homocysteine + 4-Methylamino-4-de(dimethylamino)anhydrotetracycline (R11520, EC 2.1.1.335)

Pathways
Tetracycline biosynthesis (map00253)
Biosynthesis of type II polyketide products (map01057)
Metabolic pathways (map01100)
Biosynthesis of secondary metabolites (map01110)

Modules
Tetracycline/oxytetracycline biosynthesis, pretetramide => tetracycline/oxytetracycline (M00780)
Chlortetracycline biosynthesis, pretetramide => chlortetracycline (M00823)

Classification
Lipids > PK  Polyketides > PK07 Linear tetracyclines

Cross-references
PubChem: 8879
LIPIDMAPS: LMPK07000008
NIKKAJI: J2.763.320J
